Pathway figure: Simplified rationale for performing studies in NHP sepsis models of antibody inhibition of TNFA and IL-6
Paper: Nonhuman primate species as models of human bacterial sepsis. Lingye Chen, et al. Lab Anim (NY). 2019;48(2):57-65. PMC6613635, Fig. 1
Text mining of the figure suggests these Homo sapiens genes: TNF, F3, TLR4, IL6, TF, APC, PLG

Caption: (a) Simplified rationale for performing studies in NHP sepsis models of antibody inhibition of TNF-α and IL-6. Lipopolysaccharide (LPS) or E. coli are shown binding to a TLR4 surface receptor of a monocyte which initiates downstream signal transduction (yellow lightning bolt) and transcriptional upregulation of TNF-α. TNF-α further activates other pro- and anti-inflammatory cytokines, including IL-6. Both cytokines promote hypercoagulability by upregulating tissue factor (TF) expression. TNF-α also simultaneously promotes and inhibits fibrinolysis via activation of tPA and PAI-1/2, respectively (see Fig. 1b). (b) Multiple therapeutics are shown inhibiting different components of the extrinsic coagulation pathway. These drugs were tested using LPS or E. coli NHP sepsis models. Abbreviations: Ab, antibody; APC, activated protein C; F3, factor 3; iFVIIa, site inactivated factor VIIa; IL6, interleukin 6; LPS, lipopolysaccharide; PAI-1/2, plasminogen activator inhibitor 1/2; rhATIII, recombinant human antithrombin III; SIRS, systemic inflammatory response syndrome; TF, tissue factor; TLR4, toll-like receptor 4; TNF, tumor necrosis factor.
